sodium houttuyfonate
Mus musculus, Comparative Toxicogenomics Database, MeSH C473296

Interactions in context:
- sodium houttuyfonate inhibits the reaction [[Adenosine Triphosphate co-treated with HMGB1 protein] results in increased cleavage of CASP1 protein] (PMID 34405489)
- sodium houttuyfonate inhibits the reaction [[Adenosine Triphosphate co-treated with HMGB1 protein] results in increased expression of CASP1 mRNA] (PMID 34405489)
- sodium houttuyfonate inhibits the reaction [[Adenosine Triphosphate co-treated with HMGB1 protein] results in increased expression of IL18 mRNA] (PMID 34405489)
- sodium houttuyfonate inhibits the reaction [[Adenosine Triphosphate co-treated with HMGB1 protein] results in increased expression of IL1B mRNA] (PMID 34405489)
- sodium houttuyfonate inhibits the reaction [[Adenosine Triphosphate co-treated with HMGB1 protein] results in increased expression of MYD88 protein] (PMID 34405489)
- sodium houttuyfonate inhibits the reaction [[Adenosine Triphosphate co-treated with HMGB1 protein] results in increased expression of NLRP3 mRNA] (PMID 34405489)
- sodium houttuyfonate inhibits the reaction [[Adenosine Triphosphate co-treated with HMGB1 protein] results in increased expression of NLRP3 protein] (PMID 34405489)
- sodium houttuyfonate inhibits the reaction [[Adenosine Triphosphate co-treated with HMGB1 protein] results in increased expression of PYCARD mRNA] (PMID 34405489)
- sodium houttuyfonate inhibits the reaction [[Adenosine Triphosphate co-treated with HMGB1 protein] results in increased expression of PYCARD protein] (PMID 34405489)
- sodium houttuyfonate inhibits the reaction [[Adenosine Triphosphate co-treated with HMGB1 protein] results in increased expression of TLR4 mRNA] (PMID 34405489)
- sodium houttuyfonate inhibits the reaction [[Adenosine Triphosphate co-treated with HMGB1 protein] results in increased expression of TLR4 protein] (PMID 34405489)
- sodium houttuyfonate inhibits the reaction [[Adenosine Triphosphate co-treated with HMGB1 protein] results in increased phosphorylation of MAPK1 protein] (PMID 34405489)
- sodium houttuyfonate inhibits the reaction [[Adenosine Triphosphate co-treated with HMGB1 protein] results in increased phosphorylation of MAPK3 protein] (PMID 34405489)
- sodium houttuyfonate inhibits the reaction [[Adenosine Triphosphate co-treated with HMGB1 protein] results in increased phosphorylation of RELA protein] (PMID 34405489)
